Organism: Nocardia farcinica (strain IFM 10152)

Member: Phosphomethylpyrimidine synthase, gene thiC (NFA_53160), UniProt Q5YNS3, EC 4.1.99.17
  5-amino-1-(5-phospho-beta-D-ribosyl)imidazole + S-adenosyl-L-methionine = 4-amino-2-methyl-5-(phosphooxymethyl)pyrimidine + CO + 5'-deoxyadenosine + formate + L-methionine + 3 H(+) [RHEA:24840]
  Cofactors: [4Fe-4S] cluster
  Evidence for the pathway: by sequence model
Member: Thiazole synthase, gene thiG (NFA_53370), UniProt Q5YNQ2, EC 2.8.1.10
  [ThiS sulfur-carrier protein]-C-terminal-Gly-aminoethanethioate + 2-iminoacetate + 1-deoxy-D-xylulose 5-phosphate = [ThiS sulfur-carrier protein]-C-terminal Gly-Gly + 2-[(2R,5Z)-2-carboxy-4-methylthiazol-5(2H)-ylidene]ethyl phosphate + 2 H2O + H(+) [RHEA:26297]
  Location: Cytoplasm
  Function: Catalyzes the rearrangement of 1-deoxy-D-xylulose 5-phosphate (DXP) to produce the thiazole phosphate moiety of thiamine. Sulfur is provided by the thiocarboxylate moiety of the carrier protein ThiS. In vitro, sulfur can be provided by H(2)S.
  Evidence for the pathway: by sequence model
Member: Probable tRNA sulfurtransferase, gene thiI (NFA_20240), UniProt Q5YY71, EC 2.8.1.4
  [ThiI sulfur-carrier protein]-S-sulfanyl-L-cysteine + a uridine in tRNA + 2 reduced [2Fe-2S]-[ferredoxin] + ATP + H(+) = [ThiI sulfur-carrier protein]-L-cysteine + a 4-thiouridine in tRNA + 2 oxidized [2Fe-2S]-[ferredoxin] + AMP + diphosphate [RHEA:24176]
  [ThiS sulfur-carrier protein]-C-terminal Gly-Gly-AMP + S-sulfanyl-L-cysteinyl-[cysteine desulfurase] + AH2 = [ThiS sulfur-carrier protein]-C-terminal-Gly-aminoethanethioate + L-cysteinyl-[cysteine desulfurase] + A + AMP + 2 H(+) [RHEA:43340]
  Location: Cytoplasm
  Evidence for the pathway: by sequence model

Sub-pathway: thiamine phosphate from 4-amino-2-methyl-5-diphosphomethylpyrimidine and 4-methyl-5-(2-phosphoethyl)-thiazole
Step 1 of 1: Thiamine-phosphate synthase, gene thiE (NFA_53400), UniProt Q5YNP9, EC 2.5.1.3
  2-[(2R,5Z)-2-carboxy-4-methylthiazol-5(2H)-ylidene]ethyl phosphate + 4-amino-2-methyl-5-(diphosphooxymethyl)pyrimidine + 2 H(+) = thiamine phosphate + CO2 + diphosphate [RHEA:47844]
  2-(2-carboxy-4-methylthiazol-5-yl)ethyl phosphate + 4-amino-2-methyl-5-(diphosphooxymethyl)pyrimidine + 2 H(+) = thiamine phosphate + CO2 + diphosphate [RHEA:47848]
  4-methyl-5-(2-phosphooxyethyl)-thiazole + 4-amino-2-methyl-5-(diphosphooxymethyl)pyrimidine + H(+) = thiamine phosphate + diphosphate [RHEA:22328]
  Cofactors: Mg(2+)
  Function: Condenses 4-methyl-5-(beta-hydroxyethyl)thiazole monophosphate (THZ-P) and 2-methyl-4-amino-5-hydroxymethyl pyrimidine pyrophosphate (HMP-PP) to form thiamine monophosphate (TMP).
  Evidence for the pathway: by sequence model

Pathway: thiamine diphosphate biosynthesis (cofactor biosynthesis) in Nocardia farcinica (strain IFM 10152).
